5-hydroxypyrazinoic acid
Rattus norvegicus, Comparative Toxicogenomics Database, MeSH C054996

5-hydroxypyrazinoic acid results in decreased expression of protein:
- Cat (PMID 28425350)

5-hydroxypyrazinoic acid results in increased activity of protein:
- Gpt (PMID 28425350)

Effects on cell and tissue processes:
- 5-hydroxypyrazinoic acid affects acetone metabolic process, in Serum (PMID 28425350)
- [5-hydroxypyrazinoic acid affects acetone metabolic process] which results in increased abundance of Acetone, in Serum (PMID 28425350)
- 5-hydroxypyrazinoic acid affects amino acid biosynthetic process, in Serum (PMID 28425350)
- [5-hydroxypyrazinoic acid affects amino acid biosynthetic process] which results in decreased abundance of dimethylglycine, in Serum (PMID 28425350)
- [5-hydroxypyrazinoic acid affects amino acid biosynthetic process] which results in decreased abundance of Glutamic Acid, in Serum (PMID 28425350)
- [5-hydroxypyrazinoic acid affects amino acid biosynthetic process] which results in decreased abundance of Glycine, in Serum (PMID 28425350)
- [5-hydroxypyrazinoic acid affects amino acid biosynthetic process] which results in decreased abundance of Leucine, in Serum (PMID 28425350)
- [5-hydroxypyrazinoic acid affects amino acid biosynthetic process] which results in decreased abundance of Valine, in Serum (PMID 28425350)
- [5-hydroxypyrazinoic acid affects amino acid biosynthetic process] which results in increased abundance of Glutamine, in Serum (PMID 28425350)
- 5-hydroxypyrazinoic acid affects choline metabolic process, in Serum (PMID 28425350)
- [5-hydroxypyrazinoic acid affects choline metabolic process] which affects the abundance of Choline, in Serum (PMID 28425350)
- [5-hydroxypyrazinoic acid affects choline metabolic process] which results in increased abundance of trimethyloxamine, in Serum (PMID 28425350)
- 5-hydroxypyrazinoic acid affects citrate metabolic process, in Serum (PMID 28425350)
- [5-hydroxypyrazinoic acid affects citrate metabolic process] which results in increased abundance of Citric Acid, in Serum (PMID 28425350)
- 5-hydroxypyrazinoic acid affects creatine metabolic process, in Serum (PMID 28425350)
- [5-hydroxypyrazinoic acid affects creatine metabolic process] which affects the abundance of Creatine, in Serum (PMID 28425350)
- 5-hydroxypyrazinoic acid affects glucose metabolic process, in Serum (PMID 28425350)
- [5-hydroxypyrazinoic acid affects glucose metabolic process] which results in increased abundance of Glucose, in Serum (PMID 28425350)
- 5-hydroxypyrazinoic acid affects glutathione metabolic process, in Liver (PMID 28425350)
- [5-hydroxypyrazinoic acid affects glutathione metabolic process] which results in decreased abundance of Glutathione, in Liver (PMID 28425350)
- 5-hydroxypyrazinoic acid affects glycoprotein metabolic process, in Serum (PMID 28425350)
- 5-hydroxypyrazinoic acid affects heme catabolic process, in Liver (PMID 28425350)
- [5-hydroxypyrazinoic acid affects heme catabolic process] which results in increased abundance of Bilirubin, in Liver (PMID 28425350)
- 5-hydroxypyrazinoic acid results in increased L-aspartate:2-oxoglutarate aminotransferase activity, in Liver (PMID 28425350)
- 5-hydroxypyrazinoic acid affects lipid catabolic process, in Liver (PMID 28425350)
- [5-hydroxypyrazinoic acid affects lipid catabolic process] which results in increased abundance of Malondialdehyde, in Liver (PMID 28425350)
- 5-hydroxypyrazinoic acid affects lipoprotein metabolic process, in Serum (PMID 28425350)
- 5-hydroxypyrazinoic acid results in increased protein oxidation, in Liver (PMID 28425350)
- 5-hydroxypyrazinoic acid affects pyruvate metabolic process, in Serum (PMID 28425350)
- [5-hydroxypyrazinoic acid affects pyruvate metabolic process] which results in increased abundance of Pyruvic Acid, in Serum (PMID 28425350)
